Organism: Escherichia coli O7:K1 (strain IAI39 / ExPEC)

Sub-pathway: D-ribose 5-phosphate from beta-D-ribopyranose
Step 1 of 2: D-ribose pyranase, gene rbsD (ECIAI39_4353), UniProt B7NR51, EC 5.4.99.62
  beta-D-ribopyranose = beta-D-ribofuranose [RHEA:25432]
  Location: Cytoplasm
  Evidence for the pathway: by sequence model

Pathway: D-ribose degradation (carbohydrate metabolism) in Escherichia coli O7:K1 (strain IAI39 / ExPEC).
